CITED4 (Cbp/p300 interacting transactivator with ED-rich tail 4)
Homo sapiens, CollecTRI2

Regulator class: transcription cofactor
Content: signed links from curated resources and from text mining of abstracts (ExTRI2); counts in brackets are statements of an increase or a decrease

Activated targets (3):
- CLDN3 (claudin 3): ExTRI2 (2 up, 0 down); PMID 33759374
- CCND1 (cyclin D1): ExTRI2; PMID 28092674
- TFAP2A (transcription factor AP-2 alpha): ExTRI2; PMID 11744733

Repressed targets (3):
- HIF1A (hypoxia inducible factor 1 subunit alpha): ExTRI2 (0 up, 4 down); PMID 21755341, 15342390
- INS (insulin): ExTRI2; PMID 34382357
- SLC2A1 (solute carrier family 2 member 1): ExTRI2; PMID 21755341

Targets with no sign in the literature, given a positive sign by the database's default rules (5):
- CDH1 (cadherin 1): ExTRI2; PMID 31273053
- MET (MET proto-oncogene, receptor tyrosine kinase): ExTRI2; PMID 26243458
- TXK (TXK tyrosine kinase): ExTRI2; PMID 26243458
- BAX (BCL2 associated X, apoptosis regulator): ExTRI2; PMID 24613264
- MTOR (mechanistic target of rapamycin kinase): ExTRI2; PMID 32418505
